MNXR202180: reaction in the MetaNetX namespace

Reaction: (2E)-butenoyl-[ACP] (MNXM1091238) + diphosphate (MNXM11) + AMP (MNXM728294) = holo-[ACP] (MNXM1091285) + (2E)-2-butenoate (MNXM1107967) + ATP (MNXM3)
Not balanced or not checked.

The same reaction in each source database:
- Rhea 74899: (2E)-2-butenoate + holo-[ACP] + ATP = (2E)-butenoyl-[ACP] + AMP + diphosphate
